EC 1.1.99.35: soluble quinoprotein glucose dehydrogenase (BRENDA) (part 1 of 2)
Reaction: D-glucose + acceptor = D-glucono-1,5-lactone + reduced acceptor
Class: Oxidoreductases > Acting on the CH-OH group of donors > With unknown physiological acceptors
Synonyms: 2,7,9-tricarboxypyrroloquinoline quinone-dependent glucose dehydrogenase, GCD, GDH, mGDH, PQQ glucose dehydrogenase, PQQ-GDH, PQQ-glucose dehydrogenase, PQQ-sGDH, PQQGDH, PQQGDH-B, pyrroloquinoline quinone soluble glucose dehydrogenase, pyrroloquinoline quinone-dependent glucose dehydrogenase, pyrroloquinolinequinone-dependent glucose dehydrogenase, s-GDH, sGDH, sGDH-PQQ, soluble PQQ-dependent glucose dehydrogenase, soluble PQQ-GDH, soluble PQQ-glucose dehydrogenase, soluble pyrroloquinoline quinone-dependent glucose dehydrogenase

Oubrie, A.; Rozeboom, H.J.; Kalk, K.H.; Duine, J.A.; Dijkstra, B.W. The 1.7 A crystal structure of the apo form of the soluble quinoprotein glucose dehydrogenase from Acinetobacter calcoaceticus reveals a novel internal conserved sequence repeat (1999), J. Mol. Biol., 289, 319-333.
Organisms: Acinetobacter calcoaceticus
Protein: gdhB (P13650)
Cofactors: pyrroloquinoline quinone (crystallization data)
Metals and ions: Ca2+ (the enzyme binds three calcium ions per monomer, two of which are located in the dimer interface, crystallization data)
Crystal structure: at 1.72 A resolution. The s-GDH monomer has a beta-propeller fold consisting of six four-stranded anti-parallel beta-sheets aligned around a pseudo 6-fold symmetry axis. The enzyme binds three calcium ions per monomer, two of which are located in the dimer interface. The third is bound in the putative active site, where it may bind and functionalize the pyrroloquinoline quinone cofactor

Olsthoorn, A.J.; Duine, J.A. On the mechanism and specificity of soluble, quinoprotein glucose dehydrogenase in the oxidation of aldose sugars (1998), Biochemistry, 37, 13854-13861.
Organisms: Acinetobacter calcoaceticus
Substrates and products: 2-deoxy-D-glucose + oxidized 2,6-dichlorophenolindophenol -> 2-deoxy-D-glucono-1,5-lactone + reduced 2,6-dichlorophenolindophenol; 3-O-methyl-D-glucose + oxidized 2,6-dichlorophenolindophenol -> 3-O-methyl-D-glucono-1,5-lactone + reduced 2,6-dichlorophenolindophenol; cellobiose + oxidized 2,6-dichlorophenolindophenol -> ? + reduced 2,6-dichlorophenolindophenol; D-allose + oxidized 2,6-dichlorophenolindophenol -> D-allono-1,5-lactone + reduced 2,6-dichlorophenolindophenol; D-fucose + oxidized 2,6-dichlorophenolindophenol -> D-fucono-1,5-lactone + reduced 2,6-dichlorophenolindophenol; D-galactose + oxidized 2,6-dichlorophenolindophenol -> D-galactono-1,5-lactone + reduced 2,6-dichlorophenolindophenol; D-glucose + oxidized 2,6-dichlorophenolindophenol -> D-glucono-1,5-lactone + reduced 2,6-dichlorophenolindophenol; D-lyxose + oxidized 2,6-dichlorophenolindophenol -> D-lyxono-1,5-lactone + reduced 2,6-dichlorophenolindophenol; D-mannose + oxidized 2,6-dichlorophenolindophenol -> D-mannono-1,5-lactone + reduced 2,6-dichlorophenolindophenol; D-ribose + oxidized 2,6-dichlorophenolindophenol -> ? + reduced 2,6-dichlorophenolindophenol; D-xylose + oxidized 2,6-dichlorophenolindophenol -> D-xylono-1,5-lactone + reduced 2,6-dichlorophenolindophenol; L-arabinose + oxidized 2,6-dichlorophenolindophenol -> L-arabinono-1,5-lactone + reduced 2,6-dichlorophenolindophenol; lactose + oxidized 2,6-dichlorophenolindophenol -> lactono-1,5-lactone + reduced 2,6-dichlorophenolindophenol; maltose + oxidized 2,6-dichlorophenolindophenol -> maltono-1,5-lactone + reduced 2,6-dichlorophenolindophenol; melibiose + oxidized 2,6-dichlorophenolindophenol -> ? + reduced 2,6-dichlorophenolindophenol; kinetic mechanism of sGDH consists of (a) step(s) in which a fluorescing intermediate is formed, and a subsequent, irreversible step, determining the overall rate of the reductive half-reaction. The pH optimum determined for glucose oxidation appears to be 7.0, implying that reoxidation of sGDHred is rate-limiting with those electron acceptors displaying a different value under steady-state conditions.
kcat/KM: 0.24 mM-1 s-1 for D-Lyxose (stopped-flow measurement of reductive half-reaction, 15°C); 11 mM-1 s-1 for D-ribose (stopped-flow measurement of reductive half-reaction, 15°C); 11 mM-1 s-1 for melibiose (stopped-flow measurement of reductive half-reaction, 15°C); 45 mM-1 s-1 for D-xylose (steady-state kinetics, 20°C); 46 mM-1 s-1 for D-xylose (stopped-flow measurement of reductive half-reaction, 15°C); 50 mM-1 s-1 for D-mannose (stopped-flow measurement of reductive half-reaction, 15°C); 150 mM-1 s-1 for D-galactose (stopped-flow measurement of reductive half-reaction, 15°C); 240 mM-1 s-1 for D-galactose (steady-state kinetics, 20°C); 440 mM-1 s-1 for D-fucose (stopped-flow measurement of reductive half-reaction, 15°C); 790 mM-1 s-1 for lactose (stopped-flow measurement of reductive half-reaction, 15°C); 800 mM-1 s-1 for maltose (stopped-flow measurement of reductive half-reaction, 15°C); 960 mM-1 s-1 for lactose (steady-state kinetics, 20°C); 1080 mM-1 s-1 for cellobiose (stopped-flow measurement of reductive half-reaction, 15°C); 1450 mM-1 s-1 for L-arabinose (stopped-flow measurement of reductive half-reaction, 15°C); 1470 mM-1 s-1 for D-allose (stopped-flow measurement of reductive half-reaction, 15°C); 1700 mM-1 s-1 for D-glucose (stopped-flow measurement of reductive half-reaction, 15°C); 2100 mM-1 s-1 for D-glucose (steady-state kinetics, 20°C)
pH optimum: 7 (pH optimum determined for glucose oxidation appears to be 7.0, implying that reoxidation of sGDHred is rate-limiting with those electron acceptors displaying a different value under steady-state conditions)
Names used: sGDH

Igarashi, S.; Ohtera, T.; Yoshida, H.; Witarto, A.B.; Sode, K. Construction and characterization of mutant water-soluble PQQ glucose dehydrogenases with altered K(m) values--site-directed mutagenesis studies on the putative active site (1999), Biochem. Biophys. Res. Commun., 264, 820-824.
Organisms: Acinetobacter calcoaceticus
Substrates and products: 2-deoxy-D-glucose + oxidized 2,6-dichlorophenolindophenol -> 2-deoxy-D-glucono-1,5-lactone + reduced 2,6-dichlorophenolindophenol (4% of the activity with D-glucose); 3-O-methyl-D-glucose + oxidized 2,6-dichlorophenolindophenol -> 3-O-methyl-D-glucono-1,5-lactone + reduced 2,6-dichlorophenolindophenol (81% of the activity with D-glucose); D-allose + oxidized 2,6-dichlorophenolindophenol -> D-allono-1,5-lactone + reduced 2,6-dichlorophenolindophenol (47% of the activity with D-glucose); D-galactose + oxidized 2,6-dichlorophenolindophenol -> D-galactono-1,5-lactone + reduced 2,6-dichlorophenolindophenol (11% of the activity with D-glucose); D-glucose + oxidized 2,6-dichlorophenolindophenol -> D-glucono-1,5-lactone + reduced 2,6-dichlorophenolindophenol; D-mannose + oxidized 2,6-dichlorophenolindophenol -> D-mannono-1,5-lactone + reduced 2,6-dichlorophenolindophenol (13% of the activity with D-glucose); D-xylose + oxidized 2,6-dichlorophenolindophenol -> D-xylono-1,5-lactone + reduced 2,6-dichlorophenolindophenol (7% of the activity with D-glucose); lactose + oxidized 2,6-dichlorophenolindophenol -> ? + reduced 2,6-dichlorophenolindophenol (61% of the activity with D-glucose); maltose + oxidized 2,6-dichlorophenolindophenol -> ? + reduced 2,6-dichlorophenolindophenol (61% of the activity with D-glucose)
KM: 6.8 mM for D-galactose (wild-type, pH 7.0); 6.8 mM for D-galactose (mutant E277K, pH 7.0); 7.5 mM for D-xylose (mutant E277K, pH 7.0); 8.8 mM for D-glucose (mutant E277K, pH 7.0); 14.3 mM for D-xylose (wild-type, pH 7.0); 14.3 mM for D-lactose (wild-type, pH 7.0); 14.3 mM for D-maltose (mutant E277K, pH 7.0); 21 mM for D-allose (mutant E277K, pH 7.0); 22 mM for D-mannose (wild-type, pH 7.0); 22 mM for D-mannose (mutant E277K, pH 7.0); 26.8 mM for D-glucose (wild-type, pH 7.0); 27 mM for 3-O-methyl-D-glucose (mutant E277K, pH 7.0); 29 mM for D-allose (wild-type, pH 7.0); 30.9 mM for D-maltose (wild-type, pH 7.0); 34 mM for D-lactose (mutant E277K, pH 7.0); 46 mM for 3-O-methyl-D-glucose (wild-type, pH 7.0); 88 mM for 2-deoxy-D-glucose (mutant E277K, pH 7.0); 90 mM for 2-deoxy-D-glucose (wild-type, pH 7.0)
kcat: 121 s-1 for D-galactose (wild-type, pH 7.0); 201 s-1 for D-lactose (wild-type, pH 7.0); 267 s-1 for D-mannose (wild-type, pH 7.0); 331 s-1 for 2-deoxy-D-glucose (wild-type, pH 7.0); 630 s-1 for D-galactose (mutant E277K, pH 7.0); 669 s-1 for D-xylose (wild-type, pH 7.0); 678 s-1 for D-lactose (mutant E277K, pH 7.0); 785 s-1 for D-maltose (wild-type, pH 7.0); 861 s-1 for D-mannose (mutant E277K, pH 7.0); 1015 s-1 for D-maltose (mutant E277K, pH 7.0); 1063 s-1 for 2-deoxy-D-glucose (mutant E277K, pH 7.0); 1443 s-1 for D-allose (wild-type, pH 7.0); 1448 s-1 for 3-O-methyl-D-glucose (wild-type, pH 7.0); 1795 s-1 for D-xylose (mutant E277K, pH 7.0); 3071 s-1 for D-glucose (mutant E277K, pH 7.0); 3198 s-1 for 3-O-methyl-D-glucose (mutant E277K, pH 7.0); 3436 s-1 for D-glucose (wild-type, pH 7.0); 4563 s-1 for D-allose (mutant E277K, pH 7.0)
kcat/KM: 4 mM-1 s-1 for 2-deoxy-D-glucose (wild-type, pH 7.0); 7 mM-1 s-1 for D-lactose (wild-type, pH 7.0); 12 mM-1 s-1 for 2-deoxy-D-glucose (mutant E277K, pH 7.0); 12 mM-1 s-1 for D-mannose (wild-type, pH 7.0); 18 mM-1 s-1 for D-galactose (wild-type, pH 7.0); 20 mM-1 s-1 for D-lactose (mutant E277K, pH 7.0); 25 mM-1 s-1 for D-maltose (wild-type, pH 7.0); 31 mM-1 s-1 for 3-O-methyl-D-glucose (wild-type, pH 7.0); 39 mM-1 s-1 for D-mannose (mutant E277K, pH 7.0); 47 mM-1 s-1 for D-xylose (wild-type, pH 7.0); 50 mM-1 s-1 for D-allose (wild-type, pH 7.0); 71 mM-1 s-1 for D-maltose (mutant E277K, pH 7.0); 78 mM-1 s-1 for D-galactose (mutant E277K, pH 7.0); 118 mM-1 s-1 for 3-O-methyl-D-glucose (mutant E277K, pH 7.0); 128 mM-1 s-1 for D-glucose (wild-type, pH 7.0); 239 mM-1 s-1 for D-xylose (mutant E277K, pH 7.0); 287 mM-1 s-1 for D-allose (mutant E277K, pH 7.0); 349 mM-1 s-1 for D-glucose (mutant E277K, pH 7.0)
Variants: D275E (substrate specificity: D-glucose 100% activity, 2-deoxy-D-glucose 6%, D-mannose 11%, D-allose 44%, 3-O-methyl-D-glucose 45%, D-galactose 12%, D-xylose 7%, D-lactose 52%, D-maltose 44%, respectively); D276E (substrate specificity: D-glucose 100% activity, 2-deoxy-D-glucose 13%, D-mannose 19%, D-allose 54%, 3-O-methyl-D-glucose 57%, D-galactose 26%, D-xylose 20%, D-lactose 75%, D-maltose 66%, respectively); E277A (substrate specificity: D-glucose 100% activity, 2-deoxy-D-glucose 11%, D-mannose 33%, D-allose 142%, 3-O-methyl-D-glucose 91%, D-galactose 46%, D-xylose 23%, D-lactose 83%, D-maltose 39%, respectively); E277D (substrate specificity: D-glucose 100% activity, 2-deoxy-D-glucose 9%, D-mannose 19%, D-allose 68%, 3-O-methyl-D-glucose 58%, D-galactose 21%, D-xylose 15%, D-lactose 87%, D-maltose 73%, respectively); E277G (substrate specificity: D-glucose 100% activity, 2-deoxy-D-glucose 15%, D-mannose 38%, D-allose 189%, 3-O-methyl-D-glucose 113%, D-galactose 59%, D-xylose 28%, D-lactose 100%, D-maltose 52%, respectively); E277H (substrate specificity: D-glucose 100% activity, 2-deoxy-D-glucose 3%, D-mannose 11%, D-allose 67%, 3-O-methyl-D-glucose 45%, D-galactose 12%, D-xylose 9%, D-lactose 57%, D-maltose 39%, respectively); E277K (substrate specificity: D-glucose 100% activity, 2-deoxy-D-glucose 7%, D-mannose 18%, D-allose 116%, 3-O-methyl-D-glucose 84%, D-galactose 28%, D-xylose 18%, D-lactose 79%, D-maltose 74%, respectively); E277N (substrate specificity: D-glucose 100% activity, 2-deoxy-D-glucose 8%, D-mannose 29%, D-allose 148%, 3-O-methyl-D-glucose 91%, D-galactose 43%, D-xylose 18%, D-lactose 86%, D-maltose 59%, respectively); E277Q (substrate specificity: D-glucose 100% activity, 2-deoxy-D-glucose 10%, D-mannose 31%, D-allose 134%, 3-O-methyl-D-glucose 80%, D-galactose 35%, D-xylose 25%, D-lactose 68%, D-maltose 54%, respectively); E277V (substrate specificity: D-glucose 100% activity, 2-deoxy-D-glucose 8%, D-mannose 29%, D-allose 150%, 3-O-methyl-D-glucose 101%, D-galactose 25%, D-xylose 19%, D-lactose 114%, D-maltose 65%, respectively); I278F (substrate specificity: D-glucose 100% activity, 2-deoxy-D-glucose 4%, D-mannose 14%, D-allose 54%, 3-O-methyl-D-glucose 47%, D-galactose 15%, D-xylose 12%, D-lactose 64%, D-maltose 49%, respectively); N279H (substrate specificity: D-glucose 100% activity, 2-deoxy-D-glucose 2%, D-mannose 6%, D-allose 49%, 3-O-methyl-D-glucose 50%, D-galactose 13%, D-xylose 8%, D-lactose 64%, D-maltose 61%, respectively)

Sode, K.; Ootera, T.; Shirahane, M.; Witarto, A.B.; Igarashi, S.; Yoshida, H. Increasing the thermal stability of the water-soluble pyrroloquinoline quinone glucose dehydrogenase by single amino acid replacement (2000), Enzyme Microb. Technol., 26, 491-496.
Organisms: Acinetobacter calcoaceticus
Substrates and products: 2-deoxy-D-glucose + oxidized 2,6-dichlorophenolindophenol -> 2-deoxy-D-glucono-1,5-lactone + reduced 2,6-dichlorophenolindophenol (4% of the activity with D-glucose); 3-O-methyl-D-glucose + oxidized 2,6-dichlorophenolindophenol -> 3-O-methyl-D-glucono-1,5-lactone + reduced 2,6-dichlorophenolindophenol (81% of the activity with D-glucose); D-allose + oxidized 2,6-dichlorophenolindophenol -> D-allono-1,5-lactone + reduced 2,6-dichlorophenolindophenol (47% of the activity with D-glucose); D-galactose + oxidized 2,6-dichlorophenolindophenol -> D-galactono-1,5-lactone + reduced 2,6-dichlorophenolindophenol (11% of the activity with D-glucose); D-glucose + oxidized 2,6-dichlorophenolindophenol -> D-glucono-1,5-lactone + reduced 2,6-dichlorophenolindophenol; D-mannose + oxidized 2,6-dichlorophenolindophenol -> D-mannono-1,5-lactone + reduced 2,6-dichlorophenolindophenol (13% of the activity with D-glucose); D-xylose + oxidized 2,6-dichlorophenolindophenol -> D-xylono-1,5-lactone + reduced 2,6-dichlorophenolindophenol (7% of the activity with D-glucose); lactose + oxidized 2,6-dichlorophenolindophenol -> lactono-1,5-lactone + reduced 2,6-dichlorophenolindophenol (61% of the activity with D-glucose); maltose + oxidized 2,6-dichlorophenolindophenol -> maltono-1,5-lactone + reduced 2,6-dichlorophenolindophenol (61% of the activity with D-glucose)
KM: 25 mM for D-glucose (wild-type, pH 7.0); 27 mM for D-glucose (mutant S231K, pH 7.0)
Specific activity: 2977 µmol/min/mg (wild-type, pH 7.0, at 50 mM D-glucose); 3313 µmol/min/mg (mutant S231K, pH 7.0, at 100 mM D-glucose)
Variants: S231C (substrate specificity: D-glucose 100% activity, 2-deoxy-D-glucose 3%, D-mannose 8%, D-allose 46%, 3-O-methyl-D-glucose 76%, D-galactose 14%, D-xylose 8%, D-lactose 69%, D-maltose 69%, respectively); S231D (substrate specificity: D-glucose 100% activity, 2-deoxy-D-glucose 2%, D-mannose 9%, D-allose 38%, 3-O-methyl-D-glucose 71%, D-galactose 12%, D-xylose 8%, D-lactose 54%, D-maltose 38%, respectively); S231H (substrate specificity: D-glucose 100% activity, 2-deoxy-D-glucose 2%, D-mannose 12%, D-allose 57%, 3-O-methyl-D-glucose 86%, D-galactose 17%, D-xylose 7%, D-lactose 56%, D-maltose 38%, respectively); S231K (increase in thermal stability. Substrate specificity: D-glucose 100% activity, 2-deoxy-D-glucose 5%, D-mannose 10%, D-allose 43%, 3-O-methyl-D-glucose 82%, D-galactose 15%, D-xylose 5%, D-lactose 59%, D-maltose 70%, respectively); S231L (substrate specificity: D-glucose 100% activity, 2-deoxy-D-glucose 6%, D-mannose 13%, D-allose 62%, 3-O-methyl-D-glucose 105%, D-galactose 20%, D-xylose 12%, D-lactose 73%, D-maltose 76%, respectively); S231M (substrate specificity: D-glucose 100% activity, 2-deoxy-D-glucose 5%, D-mannose 9%, D-allose 43%, 3-O-methyl-D-glucose 80%, D-galactose 10%, D-xylose 8%, D-lactose 56%, D-maltose 41%, respectively); S231N (substrate specificity: D-glucose 100% activity, 2-deoxy-D-glucose 5%, D-mannose 12%, D-allose 61%, 3-O-methyl-D-glucose 109%, D-galactose 18%, D-xylose 15%, D-lactose 66%, D-maltose 51%, respectively)
Thermal stability: 55 °C (wild-type, 5 min, 50% loss of activity. Mutant S231K, 50% loss of activity after 41 min)

Oubrie, A.; Rozeboom, H.J.; Dijkstra, B.W. Active-site structure of the soluble quinoprotein glucose dehydrogenase complexed with methylhydrazine: A covalent cofactor-inhibitor complex (1999), Proc. Natl. Acad. Sci. USA, 96, 11787-11791.
Organisms: Acinetobacter calcoaceticus
Inhibitors (-): methylhydrazine (competitive inhibitor)
Crystal structure: ternary complex of s-GDH with PQQ and methylhydrazine, at 1.5 A resolution. Formation of a covalent PQQ adduct in the active-site. The C5 carbonyl group of the cofactor is the most reactive moiety of PQQ. The binding of the cofactor to s-GDH is predominantly governed by polar interactions. The C2, C7, and C9 carboxyl groups of PQQ form salt bridges with Arg408, Lys377, and Arg406, respectively. The ortho-quinone O4 and O5 atoms are bound by Asn229 and Arg228, respectively. The N6, O7A, and O5 atoms of PQQ are ligands for the active-site calcium ion. The other calcium ligands are provided by the two main chain carbonyl oxygen atoms of Gly-247 and Pro-248 and two watermolecules
Names used: s-GDH

Sode, K.; Igarashi, S.; Morimoto, A.; Yoshida, H. Construction of engineered water-soluble PQQ glucose dehydrogenase with improved substrate specificity (2002), Biocatal. Biotransform., 20, 405-412.
Organisms: Acinetobacter calcoaceticus
Substrates and products: 3-O-methyl-D-glucose + oxidized 2,6-dichlorophenolindophenol -> 3-O-methyl-D-glucono-1,5-lactone + reduced 2,6-dichlorophenolindophenol (81% of the activity with D-glucose); D-allose + oxidized 2,6-dichlorophenolindophenol -> D-allono-1,5-lactone + reduced 2,6-dichlorophenolindophenol (47% of the activity with D-glucose); D-galactose + oxidized 2,6-dichlorophenolindophenol -> D-galactono-1,5-lactone + reduced 2,6-dichlorophenolindophenol (11% of the activity with D-glucose); D-glucose + oxidized 2,6-dichlorophenolindophenol -> D-glucono-1,5-lactone + reduced 2,6-dichlorophenolindophenol; lactose + oxidized 2,6-dichlorophenolindophenol -> lactono-1,5-lactone + reduced 2,6-dichlorophenolindophenol (61% of the activity with D-glucose); maltose + oxidized 2,6-dichlorophenolindophenol -> maltono-1,5-lactone + reduced 2,6-dichlorophenolindophenol (61% of the activity with D-glucose)
KM: 2.7 mM for D-galactose (mutant N462H, pH 7.0); 3.7 mM for D-galactose (mutant N452T, pH 7.0); 5.3 mM for D-galactose (wild-type, pH 7.0); 12.3 mM for D-glucose (mutant N462H, pH 7.0); 12.5 mM for D-glucose (mutant N452T, pH 7.0); 16 mM for D-maltose (mutant N462H, pH 7.0); 18 mM for D-lactose (mutant N462H, pH 7.0); 18.9 mM for D-lactose (wild-type, pH 7.0); 25 mM for D-glucose (wild-type, pH 7.0); 26 mM for D-maltose (wild-type, pH 7.0); 27.6 mM for 3-O-methyl-D-glucose (mutant N452T, pH 7.0); 28.7 mM for 3-O-methyl-D-glucose (wild-type, pH 7.0); 28.8 mM for 3-O-methyl-D-glucose (mutant N462H, pH 7.0); 32.5 mM for D-allose (mutant N462H, pH 7.0); 33.6 mM for D-lactose (mutant N452T, pH 7.0); 35.5 mM for D-allose (wild-type, pH 7.0); 38.7 mM for D-allose (mutant N452T, pH 7.0); 46.5 mM for D-maltose (mutant N452T, pH 7.0)
kcat: 69 s-1 for D-galactose (mutant N462H, pH 7.0); 72 s-1 for D-galactose (mutant N452T, pH 7.0); 232 s-1 for D-galactose (wild-type, pH 7.0); 574 s-1 for D-lactose (mutant N462H, pH 7.0); 588 s-1 for D-maltose (mutant N462H, pH 7.0); 949 s-1 for D-allose (mutant N452T, pH 7.0); 1002 s-1 for D-maltose (mutant N452T, pH 7.0); 1035 s-1 for D-allose (mutant N462H, pH 7.0); 1038 s-1 for D-lactose (mutant N452T, pH 7.0); 1064 s-1 for 3-O-methyl-D-glucose (mutant N462H, pH 7.0); 1253 s-1 for 3-O-methyl-D-glucose (mutant N452T, pH 7.0); 1399 s-1 for D-glucose (mutant N462H, pH 7.0); 1659 s-1 for D-lactose (wild-type, pH 7.0); 1791 s-1 for D-glucose (mutant N452T, pH 7.0); 1930 s-1 for D-maltose (wild-type, pH 7.0); 2509 s-1 for D-allose (wild-type, pH 7.0); 3011 s-1 for 3-O-methyl-D-glucose (wild-type, pH 7.0); 3860 s-1 for D-glucose (wild-type, pH 7.0)
kcat/KM: 22 mM-1 s-1 for D-maltose (mutant N452T, pH 7.0); 23 mM-1 s-1 for D-galactose (mutant N452T, pH 7.0); 25 mM-1 s-1 for D-allose (mutant N452T, pH 7.0); 26 mM-1 s-1 for D-galactose (mutant N462H, pH 7.0); 31 mM-1 s-1 for D-lactose (mutant N452T, pH 7.0); 32 mM-1 s-1 for D-allose (mutant N462H, pH 7.0); 32 mM-1 s-1 for D-lactose (mutant N462H, pH 7.0); 37 mM-1 s-1 for D-maltose (mutant N462H, pH 7.0); 37 mM-1 s-1 for 3-O-methyl-D-glucose (mutant N462H, pH 7.0); 44 mM-1 s-1 for D-galactose (wild-type, pH 7.0); 45 mM-1 s-1 for 3-O-methyl-D-glucose (mutant N452T, pH 7.0); 71 mM-1 s-1 for D-allose (wild-type, pH 7.0); 74 mM-1 s-1 for D-maltose (wild-type, pH 7.0); 88 mM-1 s-1 for D-lactose (wild-type, pH 7.0); 105 mM-1 s-1 for 3-O-methyl-D-glucose (wild-type, pH 7.0); 114 mM-1 s-1 for D-glucose (mutant N462H, pH 7.0); 143 mM-1 s-1 for D-glucose (mutant N452T, pH 7.0); 154 mM-1 s-1 for D-glucose (wild-type, pH 7.0)
Variants: D448N (substrate specificity: D-glucose 100% activity, 3-O-methyl-D-glucose 72%, D-allose 39%, D-galactose 14%, D-maltose 36%, D-lactose 48%, respectively); D456N (substrate specificity: D-glucose 100% activity, 3-O-methyl-D-glucose 78%, D-allose 43%, D-galactose 16%, D-maltose 41%, D-lactose 59%, respectively); DD457N (substrate specificity: D-glucose 100% activity, 3-O-methyl-D-glucose 80%, D-allose 46%, D-galactose 11%, D-maltose 32%, D-lactose 43%, respectively); N452T (substrate specificity: D-glucose 100% activity, 3-O-methyl-D-glucose 59%, D-allose 33%, D-galactose 5%, D-maltose 30%, D-lactose 31%, respectively); N462H (substrate specificity: D-glucose 100% activity, 3-O-methyl-D-glucose 53%, D-allose 32%, D-galactose 2%, D-maltose 25%, D-lactose 31%, respectively)
Names used: PQQ glucose dehydrogenase; PQQGDH-B

Oubrie, A. Structure and mechanism of soluble glucose dehydrogenase and other PQQ-dependent enzymes (2003), Biochim. Biophys. Acta, 1647, 143-151.
Organisms: Acinetobacter calcoaceticus
Substrates and products: mechanism comprises general base-catalyzed hydride transfer
Crystal structure: structure of soluble isoform sGDH with the cofactor at 2.2 A resolution, and of its complex with reduced cofactor and D-glucose at 1.9 A resolution. Evidence for a mechanism comprisding general base-catalyzed hydride transfer

Tanaka, S.; Igarashi, S.; Ferri, S.; Sode, K. Increasing stability of water-soluble PQQ glucose dehydrogenase by increasing hydrophobic interaction at dimeric interface (2005), BMC Biochem., 6, 1.
Organisms: Acinetobacter calcoaceticus
Substrates and products: D-glucose + oxidized 2,6-dichlorophenolindophenol -> D-glucono-1,5-lactone + reduced 2,6-dichlorophenolindophenol
KM: 16 mM for D-glucose (mutant T416V/T417V, pH 7.0, 25°C); 20 mM for D-glucose (wild-type, pH 7.0, 25°C); 20 mM for D-glucose (mutant D340F/Y418F, pH 7.0, 25°C); 20 mM for D-glucose (mutant D340F/Y418I, pH 7.0, 25°C)
Variants: D340F/Y418F (increase in temperature stability); D340F/Y418I (increase in temperature stability); T416V/T417V (increase in temperature stability)
Thermal stability: 53.9 °C (wild-type, 50% loss of initial activity within in 10 min); 55 °C (half-life of wild-type, 9.5 min, of mutant D340F/Y418F 14.9 min, of mutant D340F/Y418I 15.5 min, of mutant T416V/T417V 14.8 min, respectively); 56.5 °C (mutant T416V/T417V, 50% loss of initial activity within in 10 min); 57.5 °C (mutant D340F/Y418I, 50% loss of initial activity within in 10 min); 57.7 °C (mutant D340F/Y418F, 50% loss of initial activity within in 10 min)

Yoshida, H.; Araki, N.; Tomisaka, A.; Sode, K. Secretion of water soluble pyrroloquinoline quinone glucose dehydrogenase by recombinant Pichia pastoris (2002), Enzyme Microb. Technol., 30, 312-318.
Organisms: Acinetobacter calcoaceticus
Substrates and products: D-glucose + oxidized 2,6-dichlorophenol-indophenol -> D-glucono-1,5-lactone + reduced 2,6-dichlorophenol-indophenol; lactose + oxidized 2,6-dichlorophenol-indophenol -> ? + reduced 2,6-dichlorophenol-indophenol
KM: 17.5 mM for D-glucose (recombinant enzyme, expression in Pichia pastoris); 17.5 mM for lactose (recombinant enzyme, expression in Pichia pastoris); 18.9 mM for lactose (recombinant enzyme, expression in Escherichia coli); 25 mM for D-glucose (recombinant enzyme, expression in Escherichia coli)
Post-translational modification: glycoprotein (the secreted PQQGDH-B in Pichia pastoris is glycosylated but shows similar enzymatic properties as compared with those of recombinant PQQGDH-B produced in Escherichia coli)
Variants: expression in Pichia pastoris using the Saccharomyces cerevisiae alpha-factor signal sequence for secretion. The productivity of secreted PQQGDH-B achieves 218 kU/liter, i.e. 43 mg/liter. The secreted PQQGDH-B in Pichia pastoris is glycosylated but shows similar enzymatic properties as compared with those of recombinant PQQGDH-B produced in Escherichia coli
Cloning: expression in Pichia pastoris
Application: synthesis (expression of enzyme in Pichia pastoris using the Saccharomyces cerevisiae alpha-factor signal sequence for secretion. The productivity of secreted PQQGDH-B achieves 218 kU/liter, i.e. 43 mg/liter. The secreted PQQGDH-B in Pichia pastoris is glycosylated but shows similar enzymatic properties as compared with those of recombinant PQQGDH-B produced in Escherichia coli)

Igarashi, S.; Sode, K. Construction and characterization of heterodimeric soluble quinoprotein glucose dehydrogenase (2004), J. Biochem. Biophys. Methods, 61, 331-338.
Organisms: Acinetobacter calcoaceticus
Substrates and products: 3-O-methyl-D-glucose + oxidized 2,6-dichlorophenolindophenol -> 3-O-methyl-D-glucono-1,5-lactone + reduced 2,6-dichlorophenolindophenol; D-allose + oxidized 2,6-dichlorophenolindophenol -> D-allono-1,5-lactone + reduced 2,6-dichlorophenolindophenol; D-galactose + oxidized 2,6-dichlorophenolindophenol -> D-galactono-1,5-lactone + reduced 2,6-dichlorophenolindophenol; D-glucose + oxidized 2,6-dichlorophenolindophenol -> D-glucono-1,5-lactone + reduced 2,6-dichlorophenolindophenol; lactose + oxidized 2,6-dichlorophenolindophenol -> ? + reduced 2,6-dichlorophenolindophenol; maltose + oxidized 2,6-dichlorophenolindophenol -> ? + reduced 2,6-dichlorophenolindophenol
KM: 2-3 mM for D-glucose (recombinant wild-type with R4-tail, pH 7.0); 2-3 mM for 3-O-methyl-D-glucose (recombinant wild-type with R4-tail, pH 7.0); 8 mM for D-galactose (recombinant wild-type with R4-tail, pH 7.0); 9 mM for D-galactose (heterodimer wild-type/mutant H168Q, pH 7.0); 13 mM for maltose (heterodimer wild-type/mutant H168Q, pH 7.0); 14 mM for maltose (recombinant wild-type with R4-tail, pH 7.0); 20 mM for lactose (heterodimer wild-type/mutant H168Q, pH 7.0); 20 mM for lactose (recombinant wild-type with R4-tail, pH 7.0); 22 mM for D-glucose (heterodimer wild-type/mutant H168Q, pH 7.0); 22 mM for 3-O-methyl-D-glucose (heterodimer wild-type/mutant H168Q, pH 7.0); 34 mM for D-allose (recombinant wild-type with R4-tail, pH 7.0); 36 mM for D-allose (heterodimer wild-type/mutant H168Q, pH 7.0)
Variants: constructed of heterodimeric PQQGDH-B composed of native wild-type and inactive mutant H168Q subunits. The heterodimeric wild-type/H168Q shows slightly decreased GDH activity and almost identical substrate specificity profile to the wild-type enzyme. The Hill coefficient of the heterodimer is calculated as 1.13, indicating positive cooperativity
Subunits: dimer (study on heterodimeric PQQGDH-B composed of native wild-type and inactive mutant H168Q subunits)

Dewanti, A.R.; Duine, J.A. Ca2+-assisted, direct hydride transfer, and rate-determining tautomerization of C5-reduced PQQ to PQQH2, in the oxidation of beta -D-glucose by soluble, quinoprotein glucose dehydrogenase (2000), Biochemistry, 39, 9384-9392.
Organisms: Acinetobacter calcoaceticus
Substrates and products: the sequential steps in the mechanism of sGDH must be reversible substrate binding, direct transfer of a hydride ion (reversible or irreversible) from the C1 position of the beta-anomer of glucose to the C5 of PQQ, irreversible, rate-determining tautomerization of the fluorescing, C5-reduced PQQ to PQQH2 and release (or earlier) of the product, D-glucono-delta-lactone, and oxidation of PQQH2 by an electron acceptor. The PQQ-activating Ca2+ greatly facilitates the reactions occurring in the second step. His144 may also play a role in this by acting as a general base catalyst, initiating hydride transfer by abstracting a proton from the anomeric OH group of glucose
Cofactors: pyrroloquinoline quinone (the catalytic potential of the cofactor in the enzyme is not determined by its adduct-forming ability but by whether it is or can be activated with Ca2+)

Matsushita, K.; Toyama, H.; Ameyama, M.; Adachi, O.; Dewanti, A.; Duine, J.A. Soluble and membrane-bound quinoprotein D-glucose dehydrogenases of the Acinetobacter calcoaceticus: the binding process of PQQ to the apoenzymes (1995), Biosci. Biotechnol. Biochem., 59, 1548-1555.
Organisms: Acinetobacter calcoaceticus
Cofactors: pyrroloquinoline quinone (soluble isoform sGDH is able to bind two mol of PQQ in one mol of the homodimer with high affinity. The binding reaction is much faster at alkaline pH than at acidic pH and requires the presence of some divalent cations such as Cd2+, Ca2+, Sr2+, or Mn2+. Membrane-bound isoform mGDH binds one mol of PQQ in the monomeric enzyme with a relatively slow reaction process, which has an optimim at acidic pH and in the presence of divalent cations such as Mg2+, Ca2+, Zn2+, Sr2+. Binding of PQQ affects the conformation of both isoforms)
Metals and ions: Ca2+ (or Cd2+, Sr2+, or Mn2+, required for binding of cofactor PQQ in soluble isoform sGDH, 100% activity with Ca2+. Mg2+, or Ca2+, Zn2+, or Sr2+, required for binding of cofactor PQQ in membrane-bound isoform mGDH. 100% activity with Ca2+); Cd2+ (or Ca2+, Sr2+, or Mn2+, required for binding of cofactor PQQ in soluble isoform sGDH. Mg2+, or Ca2+, Zn2+, or Sr2+, required for binding of cofactor PQQ in membrane-bound isoform mGDH); Mg2+ (or Ca2+, Zn2+, or Sr2+, required for binding of cofactor PQQ in membrane-bound isoform mGDH. With Mg2+, 115% of the activity with Ca2+); Mn2+ (or Ca2+, Sr2+, or Cd2+, required for binding of cofactor PQQ in soluble isoform sGDH. Mg2+, or Ca2+, Zn2+, or Sr2+, required for binding of cofactor PQQ in membrane-bound isoform mGDH); Sr2+ (or Ca2+, Cd2+, or Mn2+, required for binding of cofactor PQQ in soluble isoform sGDH, with Sr2+, 67% of the activity with Ca2+. Mg2+, or Ca2+, Zn2+, or Sr2+, required for binding of cofactor PQQ in membrane-bound isoform mGDH, with Sr2+, 70% of the activity with Ca2+)
Names used: mGDH

Kojima, K.; Witarto, A.B.; Sode, K. The production of soluble pyrroloquinoline quinone glucose dehydrogenase by Klebsiella pneumoniae, the alternative host of PQQ enzymes (2000), Biotechnol. Lett., 22, 1343-1347.
Organisms: Acinetobacter calcoaceticus
Cloning: expression in Klebsiella pneumoniae
Application: synthesis (production of recombinant soluble isoform by expression in Klebsiella pneumoniae at about 18 000 U per l, equal to that achieved in recombinant Escherichia coli. The signal sequence of recombinant PQQGDH-B produced by Klebsiella pneumoniae is correctly processed)